Organism: Homo sapiens

Regulation collected from pathway and interaction resources:
1. LTF (Lactotransferrin) activates [this gene product] [HPRD, SIGNOR; PMID 11313366, 23921499]
2. EFNB1 (Ephrin-B1) acts on [this gene product] [Cellinker; PMID 32589946]
3. E2F4 (Transcription factor E2F4) regulates transcription of [this gene product] [HTRIdb; PMID 17531812]
4. Binding partners, no direction known: [this gene product] [HINT, HPRD; PMID 11313366, 26148048, 31930911]

Intercellular roles and location: adhesion, cell adhesion, cell surface, extracellular, peripheral, plasma membrane, secreted

Target: ITLN1
Identifier: Q8WWA0
Protein name: Intelectin-1